Organism: Homo sapiens
Modification: phosphorylation

Substrates and sites (the sources may list a subunit or partner of the modifying enzyme):
- ACAT1: Tyr407 [PhosphoSite, SIGNOR, Sparser; PMID 27867011, 33808495]
- AMOTL2: Tyr107 [PhosphoSite, SIGNOR; PMID 21937427]
- BCAR1: Tyr128 [KEA, Li2012, PhosphoNetworks, SIGNOR, phosphoELM; PMID 12601080, 11019781]; Tyr174 [HPRD, PhosphoSite, phosphoELM]; Tyr249 [KEA, Li2012, PhosphoNetworks, SIGNOR, phosphoELM; PMID 12601080]; Tyr295 [HPRD, PhosphoSite, phosphoELM]; Tyr306 [KEA, Li2012, PhosphoNetworks, SIGNOR, phosphoELM; PMID 12601080]; Tyr327 [KEA, Li2012, PhosphoNetworks, SIGNOR, phosphoELM; PMID 12601080]; Tyr352 [HPRD, PhosphoSite, phosphoELM]; Tyr373 [HPRD, PhosphoSite, phosphoELM]; Tyr410 [KEA, PhosphoNetworks, SIGNOR, phosphoELM; PMID 12601080]; Tyr456 [HPRD, PhosphoSite, phosphoELM]
- CTTN: Tyr409 [HPRD, KEA, PhosphoNetworks, PhosphoSite, phosphoELM; PMID 12601080, 15592455, 15951569]; Tyr446 [KEA, SIGNOR, phosphoELM; PMID 12601080, 15592455, 15951569]
- [this protein]: Tyr63 [KEA; PMID 12601080]; Tyr65 [KEA; PMID 12601080]; Tyr152 [KEA; PMID 12601080]; Tyr154 [KEA, PhosphoSite, SIGNOR, phosphoELM; PMID 12601080, 8443592]; Tyr189 [KEA; PMID 12601080]; Tyr191 [KEA; PMID 12601080]; Tyr216 [KEA; PMID 12601080]; Tyr218 [KEA; PMID 12601080]; Tyr278 [KEA; PMID 12601080]; Tyr280 [KEA, SIGNOR, phosphoELM; PMID 12601080]; Tyr305 [KEA; PMID 12601080]; Tyr307 [KEA, SIGNOR, phosphoELM; PMID 12601080, 8443592]; Tyr311 [PhosphoSite, phosphoELM]; Tyr338 [PhosphoSite, phosphoELM]; Tyr372 [KEA; PMID 12601080, 8622701, 9880324]; Tyr374 [KEA; PMID 12601080, 8622701, 9880324]; Tyr461 [KEA; PMID 12601080, 8622701, 9880324]; Tyr463 [KEA, PhosphoSite, Reactome, SIGNOR, phosphoELM; PMID 12601080, 8622701, 9880324, 19224897]; Tyr492 [KEA; PMID 12601080, 8622701, 9880324]; Tyr494 [KEA, PhosphoSite, phosphoELM; PMID 12601080, 8622701, 9880324]; Tyr496 [KEA; PMID 12601080, 8622701, 9880324]; Tyr514 [KEA; PMID 12601080]; Tyr516 [KEA; PMID 12601080]; Tyr562 [KEA; PMID 12601080, 8622701, 9880324]; Tyr563 [KEA; PMID 12601080, 8622701, 9880324]; Tyr564 [KEA; PMID 12601080, 8622701, 9880324]; Tyr565 [KEA; PMID 12601080, 8622701, 9880324]; Tyr581 [KEA; PMID 12601080, 8622701, 9880324]; Tyr583 [BEL-Large-Corpus, KEA, PhosphoSite, RLIMS-P, Reactome, SIGNOR, phosphoELM; PMID 12601080, 8622701, 9880324, 15212693, 19224897]; Tyr585 [KEA, PhosphoSite, Reactome, SIGNOR, phosphoELM; PMID 12601080, 8622701, 9880324, 19224897]; Tyr603 [KEA; PMID 12601080]; Tyr605 [KEA, PhosphoSite, SIGNOR, phosphoELM; PMID 12601080]; Tyr614 [PhosphoSite, phosphoELM]; Tyr616 [PhosphoSite, phosphoELM]; Tyr636 [PhosphoSite, phosphoELM]; Tyr639 [KEA; PMID 12601080, 8622701, 9880324]; Tyr641 [KEA; PMID 12601080, 8622701, 9880324]; Tyr651 [KEA; PMID 12601080, 8622701, 9880324]; Tyr652 [KEA; PMID 12601080, 8622701, 9880324]; Tyr653 [KEA, PhosphoSite, RLIMS-P, Reactome, SIGNOR, phosphoELM; PMID 12601080, 8622701, 9880324, 16507368]; Tyr654 [BEL-Large-Corpus, KEA, PhosphoSite, Reactome, SIGNOR, phosphoELM; PMID 12601080, 8622701, 9880324, 15212693]; Tyr675 [KEA; PMID 12181353, 7516330, 8622701, 9880324]; Tyr677 [KEA; PMID 11459840, 12181353, 7516330, 8622701, 9880324]; Tyr684 [HPRD, PhosphoSite, phosphoELM]; Tyr685 [PhosphoSite, phosphoELM]; Tyr701 [KEA; PMID 11459840]; Tyr728 [KEA; PMID 12601080, 8622701, 9880324]; Tyr730 [KEA, PhosphoSite, Reactome, SIGNOR, phosphoELM; PMID 12601080, 8622701, 9880324, 19224897]; Tyr761 [PhosphoSite, phosphoELM]; Tyr764 [KEA; PMID 12181353, 7516330, 8622701, 9880324]; Tyr766 [BEL-Large-Corpus, KEA, Li2012, PhosphoSite, RLIMS-P, Reactome, SIGNOR, phosphoELM; PMID 12601080, 8622701, 9880324, 12181353, 15212693, 19224897]; Tyr776 [KEA, Reactome; PMID 11459840]; Tyr797 [HPRD, PhosphoSite, phosphoELM]
- FGFR3: Tyr599 [PhosphoSite]
- FRS2: Tyr196 [KEA, Sparser; PMID 9632781, 25394172]; Tyr306 [KEA; PMID 9632781]; Tyr349 [KEA; PMID 9632781]; Tyr392 [KEA; PMID 9632781]; Tyr436 [KEA; PMID 9632781]
- IDH1: Tyr42 [PhosphoSite, Sparser; PMID 30862724]
- ITGB4: Tyr1564 [PhosphoSite, Sparser; PMID 26918348]
- LDHA: Tyr10 [PhosphoSite, REACH, SIGNOR, Sparser; PMID 21969607, 28516914, 32572027, 33987181]; Tyr39 [HPRD, PhosphoSite]; Tyr83 [PhosphoSite, SIGNOR, Sparser; PMID 21969607, 32572027]; Tyr112 [PhosphoSite]
- PDHA1: Tyr301 [PhosphoSite]
- PDK1: Tyr136 [PhosphoSite, SIGNOR; PMID 22195962]; Tyr243 [PhosphoSite, REACH, SIGNOR; PMID 22195962]; Tyr244 [PhosphoSite, SIGNOR; PMID 22195962]
- PDP1: Tyr94 [PhosphoSite, SIGNOR; PMID 24962578]; Tyr381 [PhosphoSite, Sparser; PMID 24486017]
- PLCG1: Tyr472 [BEL-Large-Corpus, KEA, Li2012; PMID 12601080, 1689310, 7991458, 15212693]; Tyr771 [KEA, Li2012, NCI-PID; PMID 12601080, 15144186, 15592455, 16038803, 1689310, 1708307, 7682059, 8657103, 8050374, 9052794]; Tyr783 [KEA, NCI-PID, PhosphoNetworks; PMID 12601080, 16038803, 16126727, 16153436, 1689310, 1708307, 7682059, 8657103, 8885868, 8050374, 9052794]; Tyr1253 [BEL-Large-Corpus, KEA, NCI-PID; PMID 12601080, 15144186, 1689310, 17081983, 1708307, 7682059, 8885868, 15212693, 8050374, 9052794]; Tyr1254 [KEA, PhosphoNetworks; PMID 12601080, 15144186, 1689310, 17081983, 1708307, 7682059, 8885868]
- RPS6KA3: Tyr488 [PhosphoSite, phosphoELM]; Tyr707 [HPRD, KEA, PhosphoNetworks, PhosphoSite, phosphoELM; PMID 12601080]
- STAT3: Tyr705 [PhosphoSite]
- SYNCRIP: Tyr373 [KEA, PhosphoSite, SIGNOR, phosphoELM; PMID 12601080]
- ZMYM2: Tyr502 [PhosphoSite]; Tyr557 [PhosphoSite]; Tyr595 [PhosphoSite]; Tyr605 [PhosphoSite]; Tyr680 [PhosphoSite]; Tyr683 [PhosphoSite]; Tyr729 [PhosphoSite]

Enzyme: FGFR1
Protein name: Fibroblast growth factor receptor 1